Pathway: (-)-alpha-pinene biosynthesis
Organism: Cannabis sativa (Hemp) (Marijuana)

Class: Terpene metabolism

Sub-pathway: (-)-alpha-pinene from geranyl diphosphate
Step 1 of 1: (+)-alpha-pinene synthase TPS2, chloroplastic, gene TPS2, UniProt A7IZZ2, EC 4.2.3.121, 4.2.3.122, 4.2.3.16, 4.2.3.15
  (2E)-geranyl diphosphate => (1R,5R)-alpha-pinene + diphosphate [RHEA:32575]
  (2E)-geranyl diphosphate => (1R,5R)-beta-pinene + diphosphate [RHEA:32579]
  (2E)-geranyl diphosphate => (4S)-limonene + diphosphate [RHEA:12869]
  (2E)-geranyl diphosphate => beta-myrcene + diphosphate [RHEA:16965]
  Cofactors: Mg(2+), Mn(2+), K(+)
  Location: Plastid, chloroplast
  Function: Involved in monoterpene (C10) olefins biosynthesis, constituants of cannabinoids and terpenoids-rich resins (Ref.1). Catalyzes mainly the conversion of (2E)-geranyl diphosphate to (+)-alpha-pinene, and also produces minor products such as (-)-limonene, (+)-beta-pinene and beta-myrcene (Ref.1).
  Evidence for the pathway: experimental
Step 1 of 1: (+)-alpha-pinene synthase TPS2FN, gene TPS2FN, UniProt A0A1V0QSH2, EC 4.2.3.121, 4.2.3.16, 4.2.3.-
  (2E)-geranyl diphosphate => (1R,5R)-alpha-pinene + diphosphate [RHEA:32575] PMID:28355238
  (2E)-geranyl diphosphate => (4S)-limonene + diphosphate [RHEA:12869] PMID:28355238
  (2E)-geranyl diphosphate => sabinene + diphosphate [RHEA:68636] PMID:28355238
  (2E)-geranyl diphosphate => beta-phellandrene + diphosphate [RHEA:25504] PMID:28355238
  (2E)-geranyl diphosphate => camphene + diphosphate [RHEA:80391] PMID:28355238
  (2E)-geranyl diphosphate => isoterpinolene + diphosphate [RHEA:80395] PMID:28355238
  Cofactors: Mg(2+), Mn(2+)
  Evidence for the pathway: experimental (PMID:28355238)
